CGP 42112A
Rattus norvegicus, Comparative Toxicogenomics Database, MeSH C060894

CGP 42112A results in increased expression of mRNA:
- Ube2v2 (PMID 17068200)

CGP 42112A results in increased expression of protein:
- Ube2v2 (PMID 17068200)

Interactions in context:
- CGP 42112A binds to and results in increased activity of AGTR2 protein (PMID 19151255)
- [CGP 42112A binds to and results in increased activity of AGTR2 protein] which affects the susceptibility to Phenylephrine (PMID 19151255)
- [CGP 42112A binds to and results in increased activity of AGTR2 protein] which results in increased abundance of and results in increased secretion of Triglycerides (PMID 16003179)
- [CGP 42112A binds to and results in increased activity of AGTR2 protein] which results in increased abundance of Fatty Acids, Nonesterified (PMID 16003179)

Effects on cell and tissue processes:
- [CGP 42112A binds to and results in increased activity of AGTR2 protein] which results in increased lipid biosynthetic process, in Liver (PMID 16003179)
